Caption: General metabolic pathway for degradation of nitrogen heterocyclic compounds by M. aurum MO1.
Paper: Common Degradative Pathways of Morpholine, Thiomorpholine, and Piperidine by Mycobacterium aurum MO1: Evidence from 1H-Nuclear Magnetic Resonance and Ionspray Mass Spectrometry Performed Directly on the Incubation Medium. Bruno Combourieu, et al. Appl Environ Microbiol. 2000 Aug;66(8):3187-3193. PMC92132, F3
Pathway figure: General metabolic pathway for degradation of nitrogen heterocyclic compounds by M
